Peptide hormone metabolism

Organism: Homo sapiens
Source: Reactome R-HSA-2980736; GO: peptide metabolic process (GO:0006518)

Peptide hormones are cleaved from larger precursors in the secretory system (endoplasmic reticulum, Golgi apparatus, secretory granules) of the cell. After secretion peptide hormones are modified and degraded by extracellular proteases.
Insulin processing occurs in 4 steps: formation of intramolecular disulfide bonds, formation of proinsulin-zinc-calcium complexes, proteolytic cleavage of proinsulin by PCSK1 (PC1/3) and PCSK2 to yield insulin, translocation of the granules across the cytosol to the plasma membrane.
During Synthesis, secretion, and deacetylation of Ghrelin, proghrelin is acylated by ghrelin O-acyltransferase and cleaved by PCSK1 to yield the mature acyl ghrelin and C-ghrelin. In the bloodstream acyl ghrelin is deacylated by butyrylcholinesterase and platelet-activating factor acetylhydrolase.
During Metabolism of Angiotensinogen to Angiotensin, Renin cleaves angiotensinogen to yield a decapaptide, angiotensin I (angiotensin-1, angiotensin-(1-10)). Two C-terminal amino acid residues of angiotensin I are then removed by angiotensin-converting enzyme (ACE), located on the surface of endothelial cells, to yield angiotensin II (angiotensin-2, angiotensin-(1-8)), the active peptide that causes vasoconstriction, resorption of sodium and chloride, excretion of potassium, water retention, and aldosterone secretion. More recently other, more tissue-localized pathways leading to angiotensin II and alternative derivatives of angiotensinogen have been identified and described.
Incretin synthesis, secretion, and inactivation occurs through processing of incretin precursors (preproGLP-1 and preproGIP) by PCSK1. After secretion both incretins (GLP-1 and GIP) can be inactivated by cleavage by DPP4.
Peptide hormone biosynthesis describes processing of glycoprotein hormones (those which include carbohydrate side-chains) and corticotropin.
References, PMID: 2663045, 21805235

Parent pathway: Metabolism of proteins
Child pathways:
- Insulin processing
- Metabolism of Angiotensinogen to Angiotensins
- Incretin synthesis, secretion, and inactivation
- Synthesis, secretion, and deacylation of Ghrelin
- Peptide hormone biosynthesis

Participating genes (sub-pathways included) (86): ACE, ACE2, ACHE, AGT, ANPEP, ATP6AP2, BCHE, CDX2, CES1, CGA, CGB3, CLTRN, CMA1, CPA3, CPB1, CPB2, CPE, CRHR2, CTNNB1, CTSD, CTSG, CTSZ, DPP4, ENPEP, ERO1B, EXOC1, EXOC2, EXOC3, EXOC4, EXOC5, EXOC6, EXOC7, EXOC8, FFAR1, FFAR4, FSHB, GATA4, GCG, GH1, GHRL, GIP, GNAT3, GNB1, GNB3, GNG13, GPR119, GRP, GZMH, IGF1, INHA, INHBA, INHBB, INHBC, INHBE, INS, ISL1, KIF5A, KIF5B, KIF5C, KLF4, LEP, LHB, MBOAT4, MME, MYO5A, MYRIP, P4HB, PAX6, PCSK1, PCSK2, PLA2G7, POMC, RAB27A, REN, SEC11A, SEC11C, SLC30A5, SLC30A8, SPCS1, SPCS2, SPCS3, STX1A, TCF7L2, TSHB, UCN, VAMP2